Drug: Pyridoxal calcium phosphate (JAN)
KEGG drug D03281
Also called: Aderoxal (TN)

Properties:
- Formula: C8H8NO6P. 3H2O. Ca
- Exact mass: 339.0032
- Mol weight: 339.25

Efficacy:
- Supplement (vitamin B6)

Classification:
- Anatomical Therapeutic Chemical (ATC) classification > A ALIMENTARY TRACT AND METABOLISM > A11 VITAMINS > A11H OTHER PLAIN VITAMIN PREPARATIONS > A11HA Other plain vitamin preparations > A11HA06 Pyridoxal phosphate

Comment:
- Coenzyme form of vitamin B6
- ATC code: A11HA06
- Chemical structure group: DG00132
- Product (DG00132): D00006<JP>

Cross-references:
- PubChem: 17397433
- LigandBox: D03281
